Viridiplantae: enzymatic reactions outside pathways, EC 1.6

Source: PlantCyc

Reactions:
- 2 monodehydroascorbate radical + NADH => H+ + 2 L-ascorbate + NAD+ (EC 1.6.5.4; 1.6.5.4-RXN)
   enzyme: monodehydroascorbate reductase (NADH) [Arabidopsis thaliana], encoded by AT3G27820, AT3G52880
- a ubiquinone + NADH <=> a ubiquinol + NAD+ (EC 1.6.5.3; NADH-DEHYDROG-RXN)
   enzyme: NADH:ubiquinone oxidoreductase (Complex I) 22 kDA subunit,mitochondrial [Chlamydomonas reinhardtii], encoded by NUOP3 (CHLREDRAFT_182226); evidence: PMID 17932292, 15710684, 15450959. Note: NADH:ubiquinone oxidoreductase (Complex I) 22 kDA subunit,mitochondrial, similar to At3g07480 gene product; unknown evolutionary origin MapMan: 9.1.2 mitochondrial electron transport / ATP synthesis.NADH-DH.localisation not clear
- n oxidized hemoprotein + NADPH + H+ => n reduced hemoprotein + NADP+ (EC 1.6.2.4; NADPH--FERRIHEMOPROTEIN-REDUCTASE-RXN)
   enzyme: NADPH--hemoprotein reductase [Camptotheca acuminata], encoded by CacGene01417, CacGene12278
   enzyme: NADPH-hemoprotein reductase [Arabidopsis thaliana], encoded by AR2 (AT4G30210), AT4G24520
- an oxidized electron carrier + NADPH + H+ <=> a reduced two electron carrier + NADP+ (EC 1.6.99.1; NADPH-DEHYDROGENASE-RXN)
   enzyme: NADPH dehydrogenase [Arabidopsis thaliana], encoded by AT5G66190; evidence: PMID 17335513. Note: The gene encoding the leaf ferredoxin-NADP+-oxidoreductase (AtLFNR1) catalyzing the formation of NADPH from reduced ferredoxin and NADP has been characterized in Arabidopsis thaliana. AtLFNR1 is involved in both the linear and non-linear electron transport chain as demonstrated in an AtLFNR1-deficient T-DNA mutant. AtLFNR1 is also a prerequisite for the attachment of another ferredoxin-NADP+-oxidoreductase (AtLFNR2) to the thylakoid membrane and forms a functional heterodimer with the former enzyme which has been discussed as a way to regulate the distribution of electrons between the cyclic and linear electron transfer pathways according to environmental cues.
   enzyme: NADPH dehydrogenase [Arabidopsis thaliana], encoded by AT1G03630; evidence: PMID 12848821, 10838072. Note: A cDNA encoding for a novel NADPH-protochlorophyllide oxidoreductase (POR C) has been identified in Arabidopsis thaliana. The POR C protein was expressed in E. coli and its molecular function confirmed. In contrast to POR B which is under the control of the circadian clock POR C expression remained unaffected by the light/dark shift. The three known POR's act differentially under a given light regime and are therefore discussed as adaptive enzymes to the plants light conditions.
   enzyme: NADPH dehydrogenase [Arabidopsis thaliana], encoded by AT1G20020; evidence: PMID 17335513. Note: The leaf ferredoxin-NADP+-oxidoreductase (AtLFNR2) catalyzing the formation of NADPH from reduced ferredoxin and NADP has been characterized in Arabidopsis thaliana. AtLFNR2 functions in close relationship with another ferredoxin-NADP+-oxidoreductase (AtLFNR1) which is necessary to attach it to the thylakoid membrane and with which it forms a functional heterodimer to regulate the distribution of electrons between the cyclic and linear electron transfer pathways.
- NADH + H+ + an oxidized electron carrier <=> NAD+ + a reduced two electron carrier (EC 1.6.99.3; NADH-DEHYDROGENASE-RXN)
   enzyme: NADH dehydrogenase [Arabidopsis thaliana], encoded by AT1G07180
- 2 ferricytochrome b5 + NADH => 2 ferrocytochrome b5 [cytosol] + NAD+ [cytosol] + H+ [cytosol] (EC 1.6.2.2; CYTOCHROME-B5-REDUCTASE-RXN)
   enzyme: cytochrome-b5 reductase [Arabidopsis thaliana], encoded by AT5G17770
